H3C4 (Homo sapiens): relations recorded in PhosphoSitePlus

H3C4 has its phosphorylation controlled by AKT1 [PMID 19363025, 20860994, 22158034, 23186163, 24719451, 25553095 and 3 more]; AKT2 [PMID 6281254, 10856237, 10911985, 10949293, 11314006, 11441012 and 188 more]; AURKA [PMID 6281254, 10856237, 10911985, 10949293, 11314006, 11784863 and 165 more]; AURKB [PMID 6281254, 10856237, 10911985, 10949293, 11314006, 11441012 and 191 more]; AURKC [PMID 6281254, 10856237, 10911985, 10949293, 11314006, 11784863 and 165 more]; CDK8 [PMID 6281254, 10856237, 10911985, 10949293, 11314006, 11784863 and 165 more]; CHEK1 [PMID 18066052, 18243098, 19407812, 20860994, 20948546, 21357687 and 11 more]; CHUK [PMID 6281254, 10856237, 10911985, 10949293, 11314006, 11784863 and 165 more]; HASPIN [PMID 15681610, 15846065, 17084365, 17644761, 17938195, 18617507 and 14 more]; IGF1R [PMID 19783980, 21156283, 21253578, 23312004, 25553095, 26175159 and 3 more]; JAK1 [PMID 19783980, 21156283, 21253578, 23312004, 25553095, 26175159 and 3 more]; JAK2 [PMID 19783980, 21156283, 21253578, 23312004, 25553095, 26175159 and 3 more]; MAP3K20 [PMID 11441012, 12082625, 12686604, 15010460, 15681610, 15684425 and 37 more]; PAK1 [PMID 6281254, 10856237, 10911985, 10949293, 11314006, 11784863 and 165 more]; PBK [PMID 6281254, 10856237, 10911985, 10949293, 11314006, 11784863 and 165 more]; PIM1 [PMID 6281254, 10856237, 10911985, 10949293, 11314006, 11784863 and 165 more]; PKM [PMID 18066052, 18243098, 19407812, 20860994, 20948546, 21357687 and 11 more]; PKN1 [PMID 18066052, 18243098, 19407812, 20860994, 20948546, 21357687 and 11 more]; PRKCA [PMID 20190764, 20228790, 25482560, 25553095, 28784805]; PRKCB [PMID 20190764, 20228790, 25482560, 25553095, 28784805]; PRKCD [PMID 19363025, 20860994, 22158034, 23186163, 24719451, 25553095 and 3 more]; PRKCQ [PMID 6281254, 10856237, 10911985, 10949293, 11314006, 11784863 and 165 more]; ROCK1 [PMID 6281254, 10856237, 10911985, 10949293, 11314006, 11441012 and 183 more]; RPS6KA3 [PMID 6281254, 10856237, 10911985, 10949293, 11314006, 11784863 and 165 more]; RPS6KA4 [PMID 11441012, 12082625, 12686604, 15010460, 15681610, 15684425 and 37 more].
H3C4 has its phosphorylation controlled by RPS6KA5 [PMID 6281254, 10856237, 10911985, 10949293, 11314006, 11441012 and 183 more]; TGM2 [PMID 6281254, 10856237, 10911985, 10949293, 11314006, 11441012 and 183 more]; TLK1 [PMID 6281254, 10856237, 10911985, 10949293, 11314006, 11784863 and 165 more]; TRPM6 [PMID 15681610, 15846065, 17084365, 17644761, 17938195, 18617507 and 16 more]; VRK1 [PMID 6281254, 10856237, 10911985, 10949293, 11314006, 11784863 and 173 more].
H3C4 has its state changed by PKN1 [PMID 16079795, 16603238, 18066052, 18243098, 19407812, 20860994 and 13 more].